IL1RL1: pathway-derived functional interactions
Reactome functional interaction network. Organism: Homo sapiens.

IL1RL1 acts on [activation] AREG, BDNF, BTC, CD19, CD28, CD80, CD86, EGF, EGFR, EPGN, ERBB2, ERBB3, ERBB4, EREG, ESR1, FGF1, FGF10, FGF16, FGF17, FGF18, FGF19, FGF2, FGF20, FGF22, FGF23, FGF3, FGF4, FGF5, FGF6, FGF7, FGF8, FGF9, FGFR1, FGFR2, FGFR3, FGFR4, FLT3, FLT3LG, FRS2, FYN, GAB1, GAB2, GRB2, HBEGF, HGF, ICOS, IRS1, IRS2, KIT, KITLG, KL, KLB, LCK, MET, NRG1, NRG2, NRG4, NTF3, NTF4, NTRK2, NTRK3, PDGFA, PDGFB, PDGFRA, PDGFRB, PIK3AP1, PIK3CA, PIK3CB, PIK3CD, PIK3CG, PIK3R1, PIK3R2, PIK3R5, PIK3R6, PTPN11, RAC1, RAC2, RHOG, SRC, STRN, TGFA, TRAT1, VAV1.
IL1RL1 is acted on by [expression control] FOS.
IL1RL1 is functionally linked, without direction, to [same complex, shared input] IL1RAP, IL33.
IL1RL1 is functionally linked, without direction, to [same complex] IRAK1, IRAK4, MYD88, TRAF6.